Reaction: ATP + alpha-D-Glucose 1-phosphate <-> ADP + alpha-D-Glucose 1,6-bisphosphate (SABIO-RK)